NRAS mutant melanoma: an overview for the clinician for melanoma management
NRAS mutant melanoma: an overview for the clinician for melanoma management. Russell W Jenkins, et al. Melanoma Manag. 2016 Mar;3(1):47-59. PMC6097550, Figure 1.

(A) In normal melanocytes, N-Ras is inactive until a stimulus (e.g., growth factor) binds its receptor tyrosine kinase, which promotes exchange of GDP to GTP by GEFs, thereby activating N-Ras. In normal melanocytes, activation of N-Ras signaling is mediated by the Raf-MEK-ERK pathway. (B) In NRAS mutant melanoma, the N-ras protein is unable to hydrolyze GTP to GDP, and remains in the GTP-bound, active state. Oncogenic N-Ras stimulates various Ras effector pathway, including Raf, PI3K/Akt, and RAL. Ras-Raf-MEK-ERK signaling drives cellular proliferation, as does the PI3K/Akt pathway. Downstream signaling can be disrupted via inhibition of MEK signaling, and in cooperation with MEK inhibition. Disruption of CDK4/6 signaling cooperates to disable tumor growth in NRAS mutant melanoma. There is some suggestion the response to immune checkpoint blockade is enhanced in patients with NRAS mutant melanoma, but the reports are limited and a proposed mechanism is lacking. Treatment of NRAS mutant melanoma (*) involves targeting MEK, PI3K/Akt, CDK4/6, or immune checkpoints (PD1, CTLA-4).

Text mining of the figure suggests these Homo sapiens genes: GNA13, MAP2K2, AKT1, AKT2, PIK3CA, BRAF, CDK4, AKT3, SLC2A4RG, PIK3CB, GNA12, CD274, PIK3R4, PIK3R3, PIK3R6, RASA1, CTLA4, MAPK3, MAPK1, PIK3R5, PIK3CD, PIK3CG, CDK6, MAP2K1, RAF1, PDCD1, RALA, NRAS, RALB
